Rotenone
Drosophila melanogaster, Comparative Toxicogenomics Database, MeSH D012402

Rotenone results in decreased activity of protein:
- Ace, BCHE, Cat, ple (PMID 37294177)

Rotenone results in increased activity of protein:
- Ace (PMID 22521218)
- Cat (PMID 26705857)
- shps (PMID 37294177)

Rotenone results in increased expression of mRNA:
- Cat, Sod1, ple (PMID 23639798)

Interactions in context:
- crocin inhibits the reaction [Rotenone results in increased activity of ACHE protein] (PMID 26705857)
- Ellagic Acid inhibits the reaction [Rotenone results in decreased activity of ACHE protein] (PMID 37294177)
- Plant Extracts inhibits the reaction [Rotenone results in increased activity of ACHE protein] (PMID 22521218, 26705857)
- Ellagic Acid inhibits the reaction [Rotenone results in decreased activity of BCHE protein] (PMID 37294177)
- crocin inhibits the reaction [Rotenone results in increased activity of CAT protein] (PMID 26705857)
- Ellagic Acid inhibits the reaction [Rotenone results in decreased activity of CAT protein] (PMID 37294177)
- Plant Extracts inhibits the reaction [Rotenone results in increased activity of CAT protein] (PMID 26705857)
- PTP61F protein affects the susceptibility to Rotenone (PMID 28359145)
- Ellagic Acid inhibits the reaction [Rotenone results in increased activity of SHPS protein] (PMID 37294177)
- asperphenamate inhibits the reaction [Rotenone results in increased expression of SOD1 mRNA] (PMID 36410467)
- diosquinone inhibits the reaction [Rotenone results in increased expression of SOD1 mRNA] (PMID 32937168)
- N-cinnamoyl-5,6-dehydro-4-hydroxyindolidin-2,7-dione inhibits the reaction [Rotenone results in increased expression of SOD1 mRNA] (PMID 36410467)
- Ellagic Acid inhibits the reaction [Rotenone results in decreased activity of TH protein] (PMID 37294177)

Effects on cell and tissue processes:
- Ellagic Acid inhibits the reaction [Rotenone results in decreased acetylcholinesterase activity] (PMID 37294177)
- Ellagic Acid inhibits the reaction [[Rotenone results in decreased acetylcholinesterase activity] which results in decreased activity of ACHE protein] (PMID 37294177)
- Rotenone results in decreased acetylcholinesterase activity (PMID 37294177)
- [Rotenone results in decreased acetylcholinesterase activity] which results in decreased activity of ACHE protein (PMID 37294177)
- Ellagic Acid inhibits the reaction [Rotenone results in decreased cellular metabolic process] (PMID 37294177)
- Rotenone results in decreased cellular metabolic process (PMID 37294177)
- Ellagic Acid inhibits the reaction [Rotenone results in decreased cellular respiration], in Mitochondria (PMID 37294177)
- Rotenone results in decreased cellular respiration, in Mitochondria (PMID 37294177)
- Ellagic Acid inhibits the reaction [[Rotenone results in increased detection of oxidative stress] which results in increased abundance of Hydrogen Peroxide] (PMID 37294177)
- Ellagic Acid inhibits the reaction [[Rotenone results in increased detection of oxidative stress] which results in increased abundance of Nitric Oxide] (PMID 37294177)
- Ellagic Acid inhibits the reaction [[[Rotenone results in increased detection of oxidative stress] which results in increased lipid oxidation] which results in increased abundance of Malondialdehyde] (PMID 37294177)
- Ellagic Acid inhibits the reaction [[Rotenone results in increased detection of oxidative stress] which results in increased protein oxidation] (PMID 37294177)
- Rotenone results in increased detection of oxidative stress (PMID 37294177)
- [Rotenone results in increased detection of oxidative stress] which results in increased abundance of Hydrogen Peroxide (PMID 37294177)
- [Rotenone results in increased detection of oxidative stress] which results in increased abundance of Nitric Oxide (PMID 37294177)
- [Rotenone results in increased detection of oxidative stress] which results in increased lipid oxidation (PMID 37294177)
- [[Rotenone results in increased detection of oxidative stress] which results in increased lipid oxidation] which results in increased abundance of Malondialdehyde (PMID 37294177)
- [Rotenone results in increased detection of oxidative stress] which results in increased protein oxidation (PMID 37294177)
- crocin inhibits the reaction [Rotenone results in decreased dopamine biosynthetic process], in Head (PMID 26705857)
- crocin inhibits the reaction [Rotenone results in decreased dopamine biosynthetic process], in Torso (PMID 26705857)
- Plant Extracts inhibits the reaction [Rotenone results in decreased dopamine biosynthetic process], in Torso (PMID 26705857)
- Plant Extracts inhibits the reaction [Rotenone results in decreased dopamine biosynthetic process], in Head (PMID 26705857)
- Rotenone results in decreased dopamine biosynthetic process, in Torso (PMID 26705857)
- Rotenone results in decreased dopamine biosynthetic process, in Head (PMID 26705857)
- Curcumin analog inhibits the reaction [Rotenone results in increased dopamine catabolic process], in Tissues (PMID 27535828)
- [Curcumin analog inhibits the reaction [Rotenone results in increased dopamine catabolic process]] which results in decreased abundance of 3,4-Dihydroxyphenylacetic Acid, in Tissues (PMID 27535828)
- Curcumin analog inhibits the reaction [[Rotenone results in increased dopamine catabolic process] which results in decreased abundance of Dopamine], in Tissues (PMID 27535828)
- [Curcumin analog inhibits the reaction [Rotenone results in increased dopamine catabolic process]] which results in decreased abundance of Homovanillic Acid, in Tissues (PMID 27535828)
- Curcumin inhibits the reaction [Rotenone results in increased dopamine catabolic process], in Tissues (PMID 27535828)
- [Curcumin inhibits the reaction [Rotenone results in increased dopamine catabolic process]] which results in decreased abundance of 3,4-Dihydroxyphenylacetic Acid, in Tissues (PMID 27535828)
- Curcumin inhibits the reaction [[Rotenone results in increased dopamine catabolic process] which results in decreased abundance of Dopamine], in Tissues (PMID 27535828)
- [Curcumin inhibits the reaction [Rotenone results in increased dopamine catabolic process]] which results in decreased abundance of Homovanillic Acid, in Tissues (PMID 27535828)
- Rotenone results in increased dopamine catabolic process, in Tissues (PMID 27535828)
- [Rotenone results in increased dopamine catabolic process] which results in decreased abundance of 3,4-Dihydroxyphenylacetic Acid, in Tissues (PMID 27535828)
- [Rotenone results in increased dopamine catabolic process] which results in decreased abundance of Dopamine, in Tissues (PMID 27535828)
- [Rotenone results in increased dopamine catabolic process] which results in decreased abundance of Homovanillic Acid, in Tissues (PMID 27535828)
- 1-(1-acetyl-piperidine-4-yl)-3-adamantan-1-yl-urea inhibits the reaction [Rotenone results in increased dopamine metabolic process], in Body Regions (PMID 30472438)
- 1-(1-acetyl-piperidine-4-yl)-3-adamantan-1-yl-urea inhibits the reaction [[Rotenone results in increased dopamine metabolic process] which results in decreased abundance of 3,4-Dihydroxyphenylacetic Acid], in Body Regions (PMID 30472438)
- 1-(1-acetyl-piperidine-4-yl)-3-adamantan-1-yl-urea inhibits the reaction [[Rotenone results in increased dopamine metabolic process] which results in decreased abundance of Dopamine], in Body Regions (PMID 30472438)
- Rotenone results in increased dopamine metabolic process, in Body Regions (PMID 30472438)
- [Rotenone results in increased dopamine metabolic process] which results in decreased abundance of 3,4-Dihydroxyphenylacetic Acid, in Body Regions (PMID 30472438)
- [Rotenone results in increased dopamine metabolic process] which results in decreased abundance of Dopamine, in Body Regions (PMID 30472438)
- crocin inhibits the reaction [Rotenone results in decreased glutathione biosynthetic process] (PMID 26705857)
- crocin inhibits the reaction [Rotenone results in decreased glutathione biosynthetic process], in Head (PMID 26705857)
- Plant Extracts inhibits the reaction [Rotenone results in decreased glutathione biosynthetic process] (PMID 26705857)
- Plant Extracts inhibits the reaction [Rotenone results in decreased glutathione biosynthetic process], in Head (PMID 26705857)
- Rotenone results in decreased glutathione biosynthetic process, in Head (PMID 26705857)
- 1-(1-acetyl-piperidine-4-yl)-3-adamantan-1-yl-urea inhibits the reaction [Rotenone results in increased glutathione metabolic process], in Body Regions (PMID 30472438)
- 1-(1-acetyl-piperidine-4-yl)-3-adamantan-1-yl-urea inhibits the reaction [[Rotenone results in increased glutathione metabolic process] which affects the abundance of Glutathione], in Body Regions (PMID 30472438)
- Curcumin analog inhibits the reaction [Rotenone affects glutathione metabolic process], in Tissues (PMID 27535828)
- Curcumin analog inhibits the reaction [[Rotenone affects glutathione metabolic process] which results in decreased abundance of Glutathione], in Tissues (PMID 27535828)
- Curcumin inhibits the reaction [Rotenone affects glutathione metabolic process], in Tissues (PMID 27535828)
- Curcumin inhibits the reaction [[Rotenone affects glutathione metabolic process] which results in decreased abundance of Glutathione], in Tissues (PMID 27535828)
- Rotenone affects glutathione metabolic process, in Tissues (PMID 27535828)
- [Rotenone affects glutathione metabolic process] which results in decreased abundance of Glutathione, in Tissues (PMID 27535828)
- Rotenone results in increased glutathione metabolic process, in Body Regions (PMID 30472438)
- [Rotenone results in increased glutathione metabolic process] which affects the abundance of Glutathione, in Body Regions (PMID 30472438)
- crocin inhibits the reaction [Rotenone results in decreased glutathione transferase activity], in Torso (PMID 26705857)
- crocin inhibits the reaction [Rotenone results in decreased glutathione transferase activity], in Head (PMID 26705857)
- Ellagic Acid inhibits the reaction [Rotenone results in decreased glutathione transferase activity] (PMID 37294177)
- Plant Extracts inhibits the reaction [Rotenone results in decreased glutathione transferase activity], in Torso (PMID 26705857)
- Plant Extracts inhibits the reaction [Rotenone results in decreased glutathione transferase activity], in Head (PMID 26705857)
- Rotenone results in decreased glutathione transferase activity, in Torso (PMID 26705857)
- Rotenone results in decreased glutathione transferase activity, in Head (PMID 26705857)
- Rotenone results in decreased glutathione transferase activity (PMID 37294177)
- Curcumin analog inhibits the reaction [Rotenone results in increased hydrogen peroxide biosynthetic process], in Tissues (PMID 27535828)
- Curcumin inhibits the reaction [Rotenone results in increased hydrogen peroxide biosynthetic process], in Tissues (PMID 27535828)
- diosquinone inhibits the reaction [[Rotenone affects lipid catabolic process] which results in increased abundance of Malondialdehyde], in Head (PMID 32937168)
- Rotenone affects lipid catabolic process, in Head (PMID 32937168)
- [Rotenone affects lipid catabolic process] which results in increased abundance of Malondialdehyde, in Head (PMID 32937168)
- diosquinone inhibits the reaction [Rotenone results in decreased locomotion involved in locomotory behavior] (PMID 32937168)
- Levodopa inhibits the reaction [Rotenone results in decreased locomotion involved in locomotory behavior] (PMID 32937168)
- Rotenone results in decreased locomotion involved in locomotory behavior (PMID 32937168)
- asperphenamate inhibits the reaction [Rotenone results in increased membrane lipid catabolic process], in Brain (PMID 36410467)
- N-cinnamoyl-1-acetoxymethyl-2-amino-1-hydroxycyclohexx-5-en-4-one inhibits the reaction [Rotenone results in increased membrane lipid catabolic process], in Brain (PMID 36410467)
- N-cinnamoyl-5,6-dehydro-4-hydroxyindolidin-2,7-dione inhibits the reaction [Rotenone results in increased membrane lipid catabolic process], in Brain (PMID 36410467)
- Rotenone results in increased membrane lipid catabolic process, in Brain (PMID 36410467)
- Ellagic Acid inhibits the reaction [Rotenone results in increased monoamine oxidase activity] (PMID 37294177)
- Ellagic Acid inhibits the reaction [[Rotenone results in increased monoamine oxidase activity] which results in increased activity of SHPS protein] (PMID 37294177)
- Rotenone results in increased monoamine oxidase activity (PMID 37294177)
- [Rotenone results in increased monoamine oxidase activity] which results in increased activity of SHPS protein (PMID 37294177)
- Curcumin analog inhibits the reaction [Rotenone results in decreased negative gravitaxis] (PMID 27535828)
- Curcumin inhibits the reaction [Rotenone results in decreased negative gravitaxis] (PMID 27535828)
- Ellagic Acid inhibits the reaction [Rotenone affects negative gravitaxis] (PMID 37294177)
- Rotenone affects negative gravitaxis (PMID 37294177)
- Rotenone results in decreased negative gravitaxis (PMID 27535828)
- crocin inhibits the reaction [Rotenone results in increased nitric oxide biosynthetic process], in Head (PMID 26705857)
- crocin inhibits the reaction [Rotenone results in increased nitric oxide biosynthetic process], in Torso (PMID 26705857)
- Plant Extracts inhibits the reaction [Rotenone results in increased nitric oxide biosynthetic process], in Head (PMID 26705857)
- Plant Extracts inhibits the reaction [Rotenone results in increased nitric oxide biosynthetic process], in Torso (PMID 26705857)
- Rotenone results in increased nitric oxide biosynthetic process, in Head (PMID 26705857)
- Rotenone results in increased nitric oxide biosynthetic process, in Torso (PMID 26705857)
- Rotenone results in increased positive regulation of hydrogen peroxide biosynthetic process, in Tissues (PMID 27535828)
- 1-(1-acetyl-piperidine-4-yl)-3-adamantan-1-yl-urea inhibits the reaction [Rotenone results in increased positive regulation of reactive oxygen species biosynthetic process], in Body Regions (PMID 30472438)
- Rotenone results in increased positive regulation of reactive oxygen species biosynthetic process, in Body Regions (PMID 30472438)
- crocin inhibits the reaction [Rotenone results in increased protein oxidation], in Head (PMID 26705857)
- crocin inhibits the reaction [Rotenone results in increased protein oxidation], in Torso (PMID 26705857)
- Plant Extracts inhibits the reaction [Rotenone results in increased protein oxidation], in Head (PMID 26705857)
- Plant Extracts inhibits the reaction [Rotenone results in increased protein oxidation], in Torso (PMID 26705857)
- Rotenone results in increased protein oxidation, in Head (PMID 26705857)
- Rotenone results in increased protein oxidation, in Torso (PMID 26705857)
- crocin inhibits the reaction [Rotenone results in increased reactive oxygen species biosynthetic process], in Head (PMID 26705857)
- crocin inhibits the reaction [Rotenone results in increased reactive oxygen species biosynthetic process], in Torso (PMID 26705857)
- Plant Extracts inhibits the reaction [Rotenone results in increased reactive oxygen species biosynthetic process], in Head (PMID 26705857)
- Plant Extracts inhibits the reaction [Rotenone results in increased reactive oxygen species biosynthetic process], in Torso (PMID 26705857)
- Rotenone results in increased reactive oxygen species biosynthetic process, in Head (PMID 26705857)
- Rotenone results in increased reactive oxygen species biosynthetic process, in Torso (PMID 26705857)
- crocin inhibits the reaction [Rotenone results in decreased succinate dehydrogenase activity], in Head (PMID 26705857)
- crocin inhibits the reaction [Rotenone results in decreased succinate dehydrogenase activity], in Torso (PMID 26705857)
- Plant Extracts inhibits the reaction [Rotenone results in decreased succinate dehydrogenase activity], in Head (PMID 26705857)
- Plant Extracts inhibits the reaction [Rotenone results in decreased succinate dehydrogenase activity], in Torso (PMID 26705857)
- Rotenone results in decreased succinate dehydrogenase activity, in Torso (PMID 26705857)
- Rotenone results in decreased succinate dehydrogenase activity, in Head (PMID 26705857)
- crocin inhibits the reaction [Rotenone results in decreased superoxide dismutase activity], in Torso (PMID 26705857)
- Plant Extracts inhibits the reaction [Rotenone results in decreased superoxide dismutase activity], in Torso (PMID 26705857)
- Rotenone results in decreased superoxide dismutase activity, in Torso (PMID 26705857)
